ilicicolin A (cpd38788) in ModelSEED biochemistry

formula C23H30ClO3, charge -1; SMILES CC(C)=CCC/C(C)=C/CC/C(C)=C/Cc1c([O-])c(Cl)c(C)c(C=O)c1O; InChIKey MHWOMRMBQGSTFS-JTCWOHKRSA-M

ChEBI 146154

Formed in:
- O2 + Cl- + FADH2 + ilicicolin B => 2 H2O + FAD + ilicicolin A (rxn55393)
Consumed in:
- NADPH + O2 + H+ + ilicicolin A => H2O + NADP + ilicicolin A epoxide (rxn55395)